Regulated entity: BDNF
Type: protein
Organism: Homo sapiens
Identifier: P23560
Protein name: Neurotrophic factor BDNF precursor form

Curated causal relations that act on it:
ANKRD11 (Ankyrin repeat domain-containing protein 11) increases the expression of BDNF by transcriptional regulation.
  Evidence (PMID 29274743; Mus musculus, brain): Neurite growth-related genes such as Trkb, Bdnf, Gap43, Coronin 1B, and Rab13 are downregulated in ANKRD11-deficient neurons.

CREB1 (Cyclic AMP-responsive element-binding protein 1) up-regulates the quantity of BDNF by transcriptional regulation.
  Evidence (PMID 32603820; Homo sapiens, brain): Brain-derived neurotrophic factor (BDNF) is a critical molecule for learning and memory. Brain BDNF levels correlate with cognitive status. Activation of CREB facilitates the transcription of crucial proteins for activity-dependent plasticity particularly BDNF.

OPTN (Optineurin) increases the expression of BDNF by transcriptional regulation (indirect).
  Evidence (PMID 22194658; Mus musculus; same result in PC12 cell): SiRNA effectively downregulated optineurin expression in RGC-5 and PC12 stable transfected cells. Optineurin siRNA significantly inhibited cell growth and increased apoptosis in RGC-5 and PC12 cells. Microarray analysis identified 112 differentially expressed genes in optineurin siRNA transfected RGC-5 cells. Quantitative real-time PCR and western blot confirmed that the expression of brain-derived neurotrophic factor (Bdnf), neurotrophin-3(Ntf3), synaptosomal-associated protein 25(Snap25), and neurofilament, light polypeptide(Nefl) was significantly downregulated in RGC-5 and PC12 cells transfected with optineurin siRNA.

hsa-mir-204-5p (microRNA) destabilizes BDNF by post transcriptional regulation.
  Evidence (PMID 39520743; Homo sapiens, HEK-293T cell): Additionally, our findings confirmed that miR-204 has the ability to directly target BDNF through a luciferase assay. Downregulation of miR-204 abrogated the BPA exposure-mediated effects on proliferation and autophagy.

KDM5C (Lysine-specific demethylase 5C) represses the expression of BDNF by transcriptional regulation (indirect).
  Evidence (PMID 31691806; Mus musculus): The KDM5C decrease was associated with a lack of repression of downstream target genes Scn2a, Syn1 and Bdnf in the embryonic brain of Arx-null mice.

MECP2 (Methyl-CpG-binding protein 2) represses the expression of BDNF by transcriptional regulation.
  Evidence (PMID 18599437; Mus musculus): MeCP2 is involved in gene silencing and known to affect the activity of brain-derived neurotrophic factor (BDNF)
  Evidence (PMID 14593183; Rattus norvegicus): We find that MeCP2 binds selectively to BDNF promoter III and functions to repress expression of the BDNF gene.

MECP2/SIN3A/HDAC complex (complex: MECP2, HDAC1, HDAC2, SIN3A) represses the expression of BDNF by transcriptional regulation.
  Evidence (PMID 14593184; Mus musculus, cerebral cortical neuron): Moreover, increased Bdnf transcription involves dissociation of the MeCP2–histone deacetylase–mSin3A repression complex from its promoter.

REST (RE1-silencing transcription factor) represses the expression of BDNF by transcriptional regulation (indirect).
  Evidence (PMID 21832040; Homo sapiens): HIPPI could bind to the promoter of REST and increased its expression in neuronal as well as non-neuronal cells. Such activation of REST down-regulated expression of REST target genes, such as brain-derived neurotrophic factor (BDNF) or proenkephalin (PENK).